Organism: Caldanaerobacter subterraneus subsp. tengcongensis (strain DSM 15242 / JCM 11007 / NBRC 100824 / MB4) (Thermoanaerobacter tengcongensis)

Sub-pathway: glycine from L-serine
Step 1 of 1: Serine hydroxymethyltransferase, gene glyA (TTE2130), UniProt Q8R887, EC 2.1.2.1
  (6R)-5,10-methylene-5,6,7,8-tetrahydrofolate + glycine + H2O = (6S)-5,6,7,8-tetrahydrofolate + L-serine [RHEA:15481]
  Cofactors: pyridoxal 5'-phosphate
  Location: Cytoplasm
  Evidence for the pathway: by sequence model

Pathway: glycine biosynthesis (amino-acid biosynthesis) in Caldanaerobacter subterraneus subsp. tengcongensis (strain DSM 15242 / JCM 11007 / NBRC 100824 / MB4) (Thermoanaerobacter tengcongensis).
